MNXR185311: reaction in the MetaNetX namespace

Reaction: beta-L-sorbofuranose 1-phosphate (MNXM148970) [side 1] + Protein-Histidines (MNXM680853) [side 1] = H(+) (MNXM1) [side 1] + beta-L-sorbofuranose (MNXM44139) [side 2] + N(pros)-phospho-L-histidine residue (MNXM726468) [side 1]
Mass and charge balanced. Transport between compartments.
Compounds:
- beta-L-sorbofuranose 1-phosphate (MNXM148970; metacycM:CPD-16159), C6H11O9P, charge -2, SMILES O=P([O-])([O-])OC[C@]1(O)O[C@@H](CO)[C@@H](O)[C@@H]1O
- Protein-Histidines (MNXM680853; seedM:cpd27934), C6H8N3O*2, charge 1, SMILES [*][NH2+][C@@H](CC1=CNC=N1)C([*])=O
- H(+) (MNXM1; mnx:PROTON), H, charge 1, SMILES [H+]
- beta-L-sorbofuranose (MNXM44139; chebi:48648), C6H12O6, charge 0, SMILES OC[C@@H]1O[C@@](O)(CO)[C@@H](O)[C@@H]1O
- N(pros)-phospho-L-histidine residue (MNXM726468; chebi:64837), C6H6N3O4P*2, charge -2, SMILES [*]N[C@@H](CC1=CN=CN1P(=O)([O-])[O-])C([*])=O

The same reaction in each source database:
- ModelSEED rxn43691: PTSH-PHOSPHORYLATED [inside] + beta-L-sorbofuranose [outside] = Protein-Histidines [inside] + beta-L-sorbofuranose 1-phosphate [inside]
